Organism: Homo sapiens
Source: Surfaceome, functional category of intercellular communication
Parent category: ion channel

Members (30):
1. CACNA1C, CACNA1G, CACNA1I, KCNA3, KCNG4, KCNJ12, KCNJ3, KCNJ4, KCNK18, KCNK5, KCNS1, KCNV2, MCOLN1, PKD2, PKD2L1, SCN10A, SCN11A, SCN1A, SCN2A, SCN3A, SCN4A, SCN5A, SCN7A, SCN8A, SCN9A, TPCN1, TRPV2, TRPV4, TRPV5, TRPV6

Category: voltage gated